C1c-C1d:*-X:C1c+X+X-C1c+X+X
KEGG reaction class RC01941 (atom-type changes at the reaction centre, the different atoms and the matched atoms)

Substrate-product pairs:
DDT / TDE

Reactions:
DDT <=> TDE + Cl- (R05476)
